Reaction: N-terminal L-alpha-amino-acid residue (MNXM729029) + a D-alpha-amino acid (MNXM774) = a peptide with an N-terminal D-amino acid (MNXM732501) + H2O (WATER)
Not balanced or not checked.
Compounds:
- N-terminal L-alpha-amino-acid residue (MNXM729029; chebi:78597), C2H4NO*2, charge 1, SMILES [*]C(=O)[C@H]([*])[NH3+]
- a D-alpha-amino acid (MNXM774; chebi:59871), C2H4NO2*, charge 0, SMILES [*][C@@H]([NH3+])C(=O)[O-]
- a peptide with an N-terminal D-amino acid (MNXM732501; metacycM:Protein-With-N-Terminal-D-AminoAcids), C4H6N2O2*3, charge 1, SMILES [*]C(=O)[C@H]([*])NC(=O)[C@@H]([*])[NH3+]
- H2O (WATER; mnx:WATER), H2O, charge 0, SMILES [H]O[H]

The same reaction in each source database:
- MetaCyc: a peptide with an N-terminal D-amino acid + H2O => a D-amino acid + a peptide

Names: D-stereospecific aminopeptidase
EC numbers: 3.4.11.19 (D-stereospecific aminopeptidase)
Source identifiers: MetaCyc 3.4.11.19-RXN
MetaNetX MNXR115432
